Particulate Matter (part 36 of 42)
Mus musculus, Comparative Toxicogenomics Database, MeSH D052638

- [Air Pollutants results in increased abundance of Particulate Matter] which results in increased expression of ZFAT mRNA (PMID 32579111)
- [Air Pollutants results in increased abundance of Particulate Matter] which results in increased expression of ZFHX2 mRNA (PMID 32579111)
- [Air Pollutants results in increased abundance of Particulate Matter] which results in increased expression of ZFP1 mRNA (PMID 29883952)
- [Air Pollutants results in increased abundance of Particulate Matter] which results in increased expression of ZFP120 mRNA (PMID 32579111)
- [Particulate Matter results in increased abundance of Nitrates] which results in increased expression of ZFP143 mRNA (PMID 35964746)
- [Particulate Matter results in increased abundance of Nitrates] which results in increased expression of ZFP146 mRNA (PMID 35964746)
- [Particulate Matter results in increased abundance of Nitrates] which results in increased expression of ZFP207 mRNA (PMID 35964746)
- [Particulate Matter results in increased abundance of Nitrates] which results in increased expression of ZFP217 mRNA (PMID 35964746)
- [Particulate Matter results in increased abundance of Nitrates] which results in increased expression of ZFP219 mRNA (PMID 35964746)
- [Air Pollutants results in increased abundance of Particulate Matter] which results in increased expression of ZFP275 mRNA (PMID 29883952)
- [Particulate Matter results in increased abundance of Nitrates] which results in increased expression of ZFP296 mRNA (PMID 35964746)
- [Air Pollutants results in increased abundance of Particulate Matter] which results in increased expression of ZFP318 mRNA (PMID 32579111)
- [Particulate Matter results in increased abundance of Nitrates] which results in increased expression of ZFP318 mRNA (PMID 35964746)
- [Air Pollutants results in increased abundance of Particulate Matter] which results in increased expression of ZFP319 mRNA (PMID 32579111)
- [Air Pollutants results in increased abundance of Particulate Matter] which results in increased expression of ZFP322A mRNA (PMID 29883952)
- [Particulate Matter results in increased abundance of Nitrates] which results in increased expression of ZFP330 mRNA (PMID 35964746)
- [Air Pollutants results in increased abundance of Particulate Matter] which results in increased expression of ZFP335 mRNA (PMID 32579111)
- [Particulate Matter results in increased abundance of Nitrates] which results in increased expression of ZFP362 mRNA (PMID 35964746)
- [Air Pollutants results in increased abundance of Particulate Matter] which results in decreased expression of ZFP366 mRNA (PMID 29883952)
- [Air Pollutants results in increased abundance of Particulate Matter] which results in increased expression of ZFP382 mRNA (PMID 32579111)
- [Air Pollutants results in increased abundance of Particulate Matter] which results in increased expression of ZFP384 mRNA (PMID 32579111)
- [Particulate Matter results in increased abundance of Nitrates] which results in increased expression of ZFP384 mRNA (PMID 35964746)
- [Particulate Matter results in increased abundance of Nitrates] which results in increased expression of ZFP385A mRNA (PMID 35964746)
- [Air Pollutants results in increased abundance of Particulate Matter] which results in increased expression of ZFP408 mRNA (PMID 32579111)
- [Air Pollutants results in increased abundance of Particulate Matter] which results in increased expression of ZFP420 mRNA (PMID 36008994)
- [Vehicle Emissions results in increased abundance of Particulate Matter] which affects the methylation of ZFP444 exon (PMID 30975218)
- [Air Pollutants results in increased abundance of Particulate Matter] which results in increased expression of ZFP46 mRNA (PMID 32579111)
- [Particulate Matter results in increased abundance of Nitrates] which results in increased expression of ZFP511 mRNA (PMID 35964746)
- [Air Pollutants results in increased abundance of Particulate Matter] which results in increased expression of ZFP512B mRNA (PMID 32579111)
- [Air Pollutants results in increased abundance of Particulate Matter] which results in increased expression of ZFP53 mRNA (PMID 32579111)
- [Air Pollutants results in increased abundance of Particulate Matter] which results in increased expression of ZFP536 mRNA (PMID 32579111)
- [Air Pollutants results in increased abundance of Particulate Matter] which results in increased expression of ZFP574 mRNA (PMID 32579111)
- [Air Pollutants results in increased abundance of Particulate Matter] which results in increased expression of ZFP592 mRNA (PMID 32579111)
- [Particulate Matter results in increased abundance of Nitrates] which results in increased expression of ZFP592 mRNA (PMID 35964746)
- [Soot results in increased abundance of Particulate Matter] which results in increased expression of ZFP612 mRNA (PMID 37981204)
- [Particulate Matter results in increased abundance of Nitrates] which results in increased expression of ZFP62 mRNA (PMID 35964746)
- [Air Pollutants results in increased abundance of Particulate Matter] which results in increased expression of ZFP626 mRNA (PMID 29883952)
- [Air Pollutants results in increased abundance of Particulate Matter] which results in increased expression of ZFP628 mRNA (PMID 32579111)
- [Particulate Matter results in increased abundance of Nitrates] which results in increased expression of ZFP628 mRNA (PMID 35964746)
- [Air Pollutants results in increased abundance of Particulate Matter] which results in increased expression of ZFP646 mRNA (PMID 32579111)
- [Particulate Matter results in increased abundance of Nitrates] which results in increased expression of ZFP646 mRNA (PMID 35964746)
- [Air Pollutants results in increased abundance of Particulate Matter] which results in decreased expression of ZFP663 mRNA (PMID 32579111)
- [Air Pollutants results in increased abundance of Particulate Matter] which results in increased expression of ZFP663 mRNA (PMID 29883952)
- [Particulate Matter results in increased abundance of Nitrates] which results in increased expression of ZFP664 mRNA (PMID 35964746)
- [Air Pollutants results in increased abundance of Particulate Matter] which results in increased expression of ZFP704 mRNA (PMID 32579111)
- [Particulate Matter results in increased abundance of Nitrates] which results in increased expression of ZFP706 mRNA (PMID 35964746)
- [Air Pollutants results in increased abundance of Particulate Matter] which results in decreased expression of ZFP715 mRNA (PMID 29883952)
- [Particulate Matter results in increased abundance of Nitrates] which results in increased expression of ZFP740 mRNA (PMID 35964746)
- [Air Pollutants results in increased abundance of Particulate Matter] which results in increased expression of ZFP746 mRNA (PMID 32579111)
- [Air Pollutants results in increased abundance of Particulate Matter] which results in decreased expression of ZFP770 mRNA (PMID 29883952)
- [Particulate Matter results in increased abundance of Nitrates] which results in increased expression of ZFP777 mRNA (PMID 35964746)
- [Air Pollutants results in increased abundance of Particulate Matter] which results in increased expression of ZFP787 mRNA (PMID 29883952)
- [Particulate Matter results in increased abundance of Nitrates] which results in increased expression of ZFP787 mRNA (PMID 35964746)
- [Air Pollutants results in increased abundance of Particulate Matter] which results in decreased expression of ZFP804B mRNA (PMID 29883952)
- [Air Pollutants results in increased abundance of Particulate Matter] which results in decreased expression of ZFP810 mRNA (PMID 34356074)
- [Particulate Matter results in increased abundance of Nitrates] which results in increased expression of ZFP821 mRNA (PMID 35964746)
- [Particulate Matter results in increased abundance of Nitrates] which results in increased expression of ZFP830 mRNA (PMID 35964746)
- [Air Pollutants results in increased abundance of Particulate Matter] which results in increased expression of ZFP831 mRNA (PMID 32579111)
- [Air Pollutants results in increased abundance of Particulate Matter] which results in increased expression of ZFP865 mRNA (PMID 32579111)
- [Air Pollutants results in increased abundance of Particulate Matter] which results in decreased expression of ZFP92 mRNA (PMID 29883952)
- [Air Pollutants results in increased abundance of Particulate Matter] which results in increased expression of ZFP944 mRNA (PMID 32579111)
- [Air Pollutants results in increased abundance of Particulate Matter] which results in decreased expression of ZFP949 mRNA (PMID 29883952)
- [Air Pollutants results in increased abundance of Particulate Matter] which results in decreased expression of ZFP964 mRNA (PMID 29883952)
- [Air Pollutants results in increased abundance of Particulate Matter] which results in increased expression of ZFP966 mRNA (PMID 32579111)
- [Vehicle Emissions results in increased abundance of Particulate Matter] which affects the methylation of ZFP982 intron (PMID 30975218)
- [Particulate Matter results in increased abundance of Nitrates] which results in increased expression of ZFR mRNA (PMID 35964746)
- [Particulate Matter results in increased abundance of Nitrates] which results in increased expression of ZFTRAF1 mRNA (PMID 35964746)
- [Air Pollutants results in increased abundance of Particulate Matter] which results in increased expression of ZFYVE26 mRNA (PMID 32579111)
- [Air Pollutants results in increased abundance of Particulate Matter] which results in increased expression of ZFYVE27 mRNA (PMID 32579111)
- [Air Pollutants results in increased abundance of Particulate Matter] which results in increased expression of ZFYVE28 mRNA (PMID 32579111)
- [Particulate Matter results in increased abundance of Nitrates] which results in increased expression of ZHX1 mRNA (PMID 35964746)
- [Vehicle Emissions results in increased abundance of Particulate Matter] which results in increased expression of ZIC5 mRNA (PMID 34429070)
- [Air Pollutants results in increased abundance of Particulate Matter] which results in increased expression of ZKSCAN2 mRNA (PMID 32579111)
- [Particulate Matter results in increased abundance of Nitrates] which results in increased expression of ZKSCAN6 mRNA (PMID 35964746)
- [Air Pollutants results in increased abundance of Particulate Matter] which results in increased expression of ZMIZ1 mRNA (PMID 32579111)
- [Air Pollutants results in increased abundance of Particulate Matter] which results in increased expression of ZMIZ2 mRNA (PMID 32579111)
- [Particulate Matter results in increased abundance of Nitrates] which results in increased expression of ZMIZ2 mRNA (PMID 35964746)
- [Air Pollutants results in increased abundance of Particulate Matter] which results in increased expression of ZMYND15 mRNA (PMID 34416640)
- [Air Pollutants results in increased abundance of Particulate Matter] which results in increased expression of ZMYND8 mRNA (PMID 32579111)
- [Air Pollutants results in increased abundance of Particulate Matter] which results in increased expression of ZNFX1 mRNA (PMID 32579111)
- [Particulate Matter results in increased abundance of Nitrates] which results in increased expression of ZNHIT2 mRNA (PMID 35964746)
- [Particulate Matter results in increased abundance of Nitrates] which results in increased expression of ZPR1 mRNA (PMID 35964746)
- [Air Pollutants results in increased abundance of Particulate Matter] which results in increased expression of ZSCAN25 mRNA (PMID 32579111)
- [Air Pollutants results in increased abundance of Particulate Matter] which results in increased expression of ZSWIM1 mRNA (PMID 32579111)
- [Air Pollutants results in increased abundance of Particulate Matter] which results in increased expression of ZSWIM4 mRNA (PMID 36008994)
- [Air Pollutants results in increased abundance of Particulate Matter] which results in increased expression of ZSWIM8 mRNA (PMID 32579111)
- [Air Pollutants results in increased abundance of Particulate Matter] which results in decreased expression of ZWILCH mRNA (PMID 36008994)
- [Particulate Matter results in increased abundance of Nitrates] which results in increased expression of ZWINT mRNA (PMID 35964746)
- [Air Pollutants results in increased abundance of Particulate Matter] which results in increased expression of ZYX mRNA (PMID 32579111)
- [Air Pollutants results in increased abundance of Particulate Matter] which results in increased expression of ZZEF1 mRNA (PMID 32579111)

Effects on cell and tissue processes:
- Berberine inhibits the reaction [[Particulate Matter affects 4-hydroxyproline metabolic process] which results in increased abundance of Hydroxyproline], in Blood (PMID 37839514)
- Particulate Matter affects 4-hydroxyproline metabolic process, in Blood (PMID 37839514)
- [Particulate Matter affects 4-hydroxyproline metabolic process] which results in increased abundance of Hydroxyproline, in Blood (PMID 37839514)
- Acetylcysteine inhibits the reaction [Particulate Matter results in increased activation of protein kinase B activity], in Lung (PMID 29329563)
- IL6 gene mutant form inhibits the reaction [Particulate Matter results in increased activation of protein kinase B activity], in Lung (PMID 29329563)
- Particulate Matter affects activation of protein kinase B activity, in Lung (PMID 27377055)
- Particulate Matter promotes the reaction [INS protein results in increased activation of protein kinase B activity], in Aorta (PMID 27128347)
- Particulate Matter promotes the reaction [INS protein results in increased activation of protein kinase B activity], in Lung (PMID 27128347)
- Particulate Matter promotes the reaction [INS protein results in increased activation of protein kinase B activity], in Heart (PMID 27128347)
- Particulate Matter results in decreased activation of protein kinase B activity, in Liver (PMID 28253935)
- Particulate Matter results in increased activation of protein kinase B activity, in Lung (PMID 29329563)
- SOD3 protein inhibits the reaction [Particulate Matter inhibits the reaction [INS protein results in increased activation of protein kinase B activity]], in Aorta (PMID 27128347)
- tempol inhibits the reaction [Particulate Matter inhibits the reaction [INS protein results in increased activation of protein kinase B activity]], in Aorta (PMID 27128347)
- Particulate Matter promotes the reaction [Antigens, Dermatophagoides results in increased acute inflammatory response to antigenic stimulus], in Lung (PMID 29846732)
- [Air Pollutants results in increased abundance of Particulate Matter] which results in increased adipose tissue development, in Body Regions (PMID 32004873)
- Particulate Matter results in decreased adult locomotory behavior (PMID 24690596)
- [Air Pollutants results in increased abundance of Particulate Matter] which affects aerobic respiration (PMID 24886175)
- Particulate Matter inhibits the reaction [[beta-glycerophosphoric acid co-treated with Ascorbic Acid] results in increased alkaline phosphatase activity], in Osteoblasts, Cell Line, Transformed (PMID 38914176)
- Acetylcysteine inhibits the reaction [Particulate Matter results in decreased alveolar lamellar body], in Lung, Epithelial Cells (PMID 31449845)
- Particulate Matter results in decreased alveolar lamellar body, in Lung, Epithelial Cells (PMID 31449845)
- [Air Pollutants results in increased abundance of Particulate Matter] which affects amino acid metabolic process, in Plasma (PMID 39002939)
- [[Air Pollutants results in increased abundance of Particulate Matter] which affects amino acid metabolic process] which affects the abundance of Cystathionine, in Plasma (PMID 39002939)
- [Vehicle Emissions results in increased abundance of Particulate Matter] which affects amino acid metabolic process, in Myocytes, Cardiac, Cell Line (PMID 36246901)
- [[Vehicle Emissions results in increased abundance of Particulate Matter] which affects amino acid metabolic process] which results in decreased abundance of Asparagine, in Myocytes, Cardiac, Cell Line (PMID 36246901)
- [[Vehicle Emissions results in increased abundance of Particulate Matter] which affects amino acid metabolic process] which results in decreased abundance of Citrulline, in Myocytes, Cardiac, Cell Line (PMID 36246901)
- [[Vehicle Emissions results in increased abundance of Particulate Matter] which affects amino acid metabolic process] which results in decreased abundance of Cysteine, in Myocytes, Cardiac, Cell Line (PMID 36246901)
- [[Vehicle Emissions results in increased abundance of Particulate Matter] which affects amino acid metabolic process] which results in decreased abundance of Glutamine, in Myocytes, Cardiac, Cell Line (PMID 36246901)
- [[Vehicle Emissions results in increased abundance of Particulate Matter] which affects amino acid metabolic process] which results in decreased abundance of Leucine, in Myocytes, Cardiac, Cell Line (PMID 36246901)
- [[Vehicle Emissions results in increased abundance of Particulate Matter] which affects amino acid metabolic process] which results in decreased abundance of Lysine, in Myocytes, Cardiac, Cell Line (PMID 36246901)
- [[Vehicle Emissions results in increased abundance of Particulate Matter] which affects amino acid metabolic process] which results in decreased abundance of Methionine, in Myocytes, Cardiac, Cell Line (PMID 36246901)
- [[Vehicle Emissions results in increased abundance of Particulate Matter] which affects amino acid metabolic process] which results in decreased abundance of Phenylalanine, in Myocytes, Cardiac, Cell Line (PMID 36246901)
- [[Vehicle Emissions results in increased abundance of Particulate Matter] which affects amino acid metabolic process] which results in increased abundance of Arginine, in Myocytes, Cardiac, Cell Line (PMID 36246901)
- [[Vehicle Emissions results in increased abundance of Particulate Matter] which affects amino acid metabolic process] which results in increased abundance of Aspartic Acid, in Myocytes, Cardiac, Cell Line (PMID 36246901)
- [[Vehicle Emissions results in increased abundance of Particulate Matter] which affects amino acid metabolic process] which results in increased abundance of beta-Alanine, in Myocytes, Cardiac, Cell Line (PMID 36246901)
- [[Vehicle Emissions results in increased abundance of Particulate Matter] which affects amino acid metabolic process] which results in increased abundance of Creatinine, in Myocytes, Cardiac, Cell Line (PMID 36246901)
- [[Vehicle Emissions results in increased abundance of Particulate Matter] which affects amino acid metabolic process] which results in increased abundance of Glutamic Acid, in Myocytes, Cardiac, Cell Line (PMID 36246901)
- [[Vehicle Emissions results in increased abundance of Particulate Matter] which affects amino acid metabolic process] which results in increased abundance of Glutathione, in Myocytes, Cardiac, Cell Line (PMID 36246901)
- [[Vehicle Emissions results in increased abundance of Particulate Matter] which affects amino acid metabolic process] which results in increased abundance of Glutathione Disulfide, in Myocytes, Cardiac, Cell Line (PMID 36246901)
- [[Vehicle Emissions results in increased abundance of Particulate Matter] which affects amino acid metabolic process] which results in increased abundance of Glycine, in Myocytes, Cardiac, Cell Line (PMID 36246901)
- [[Vehicle Emissions results in increased abundance of Particulate Matter] which affects amino acid metabolic process] which results in increased abundance of Histidine, in Myocytes, Cardiac, Cell Line (PMID 36246901)
- [[Vehicle Emissions results in increased abundance of Particulate Matter] which affects amino acid metabolic process] which results in increased abundance of Homoserine, in Myocytes, Cardiac, Cell Line (PMID 36246901)
- [[Vehicle Emissions results in increased abundance of Particulate Matter] which affects amino acid metabolic process] which results in increased abundance of Ornithine, in Myocytes, Cardiac, Cell Line (PMID 36246901)
- [[Vehicle Emissions results in increased abundance of Particulate Matter] which affects amino acid metabolic process] which results in increased abundance of Pyrrolidonecarboxylic Acid, in Myocytes, Cardiac, Cell Line (PMID 36246901)
- [[Vehicle Emissions results in increased abundance of Particulate Matter] which affects amino acid metabolic process] which results in increased abundance of Valine, in Myocytes, Cardiac, Cell Line (PMID 36246901)
- Melatonin inhibits the reaction [[Particulate Matter co-treated with Dietary Fats] results in decreased antioxidant activity], in Testis, Spermatozoa (PMID 37994397)
- [Particulate Matter co-treated with Dietary Fats] results in decreased antioxidant activity, in Testis, Spermatozoa (PMID 37994397)
- Particulate Matter results in decreased apical dendrite morphogenesis, in CA1 Region, Hippocampal, Pyramidal Cells (PMID 21727897)
- Particulate Matter results in decreased apical dendrite morphogenesis, in CA3 Region, Hippocampal, Pyramidal Cells (PMID 21727897)
- [Particulate Matter co-treated with Sulfur Dioxide co-treated with Nitrogen Dioxide] results in increased apoptotic chromosome condensation, in Brain, Neurons (PMID 27521637)
- [Particulate Matter co-treated with 3-(4-methylphenylsulfonyl)-2-propenenitrile] results in increased apoptotic DNA fragmentation, in Monocytes, Macrophages, Cell Line, Tumor (PMID 16705808)
- [Air Pollutants results in increased abundance of Particulate Matter] which results in increased apoptotic process, in Lung (PMID 29753072)
- [Air Pollutants results in increased abundance of Particulate Matter] which results in increased apoptotic process, in RAW 264.7 Cells (PMID 36008994)
- Particulate Matter analog results in increased apoptotic process, in RAW 264.7 Cells (PMID 36008994)
- [Particulate Matter results in decreased expression of BCL2 protein] which results in increased apoptotic process, in Lung (PMID 37782690)
- Particulate Matter results in increased apoptotic process, in Intestines (PMID 21658250)
- Particulate Matter results in increased apoptotic process, in Lung (PMID 34147136)
- Particulate Matter results in increased apoptotic process, in Myocytes, Cardiac (PMID 34147136)
- [Particulate Matter results in increased cleavage of CASP3 protein] which results in increased apoptotic process, in Lung (PMID 37782690)
- PRKAA2 protein affects the reaction [[Air Pollutants results in increased abundance of Particulate Matter] which results in increased apoptotic process], in Lung (PMID 29753072)
- [PRKAA2 protein affects the susceptibility to [Air Pollutants results in increased abundance of Particulate Matter]] which affects apoptotic process, in Lung (PMID 29753072)
- [Air Pollutants results in increased abundance of Particulate Matter] which results in increased astrocyte activation, in Hypothalamus (PMID 32569800)
- [Air Pollutants results in increased abundance of Particulate Matter] which results in increased astrocyte activation, in Olfactory Bulb (PMID 32569800)
- [Air Pollutants results in increased abundance of Particulate Matter] which results in increased astrocyte cell migration, in Hypothalamus (PMID 25358444)
- N-(3,5-bis(trifluoromethyl)phenyl)-5-chloro-2-hydroxybenzamide inhibits the reaction [[Air Pollutants results in increased abundance of Particulate Matter] which results in increased astrocyte cell migration], in Hypothalamus (PMID 25358444)
- [Vehicle Emissions results in increased abundance of Particulate Matter] which results in decreased ATP hydrolysis activity, in Myocytes, Cardiac, Cells, Cultured (PMID 30975218)
- Glutathione inhibits the reaction [[[Vehicle Emissions results in increased abundance of Particulate Matter] which affects ATP metabolic process] which results in decreased abundance of Adenosine Triphosphate], in Testis, Epithelial Cells, Cell Line, Transformed (PMID 38768936)
- GYY 4137 inhibits the reaction [[[Vehicle Emissions results in increased abundance of Particulate Matter] which affects ATP metabolic process] which results in decreased abundance of Adenosine Triphosphate], in Testis, Epithelial Cells, Cell Line, Transformed (PMID 38768936)
- KDM5C protein inhibits the reaction [[[Particulate Matter results in increased detection of oxidative stress] which affects ATP metabolic process] which results in decreased abundance of Adenosine Triphosphate], in Fetus, Cerebral Cortex, Neurons, Mitochondria (PMID 39180775)
- KDM6A protein inhibits the reaction [[[Particulate Matter results in increased detection of oxidative stress] which affects ATP metabolic process] which results in decreased abundance of Adenosine Triphosphate], in Fetus, Cerebral Cortex, Neurons, Mitochondria (PMID 39180775)
- [Particulate Matter co-treated with Sulfur Dioxide co-treated with Nitrogen Dioxide] results in increased ATP metabolic process, in Brain (PMID 27521637)
- [[Particulate Matter co-treated with Sulfur Dioxide co-treated with Nitrogen Dioxide] results in increased ATP metabolic process] which results in decreased abundance of Adenosine Triphosphate, in Brain (PMID 27521637)
- [Particulate Matter results in increased detection of oxidative stress] which affects ATP metabolic process, in Fetus, Cerebral Cortex, Neurons, Mitochondria (PMID 39180775)
- [[Particulate Matter results in increased detection of oxidative stress] which affects ATP metabolic process] which results in decreased abundance of Adenosine Triphosphate, in Fetus, Cerebral Cortex, Neurons, Mitochondria (PMID 39180775)
- [Vehicle Emissions results in increased abundance of Particulate Matter] which affects ATP metabolic process, in Myocytes, Cardiac, Cell Line (PMID 36246901)
- [Vehicle Emissions results in increased abundance of Particulate Matter] which affects ATP metabolic process, in Testis, Epithelial Cells, Cell Line, Transformed (PMID 38768936)
- [[Vehicle Emissions results in increased abundance of Particulate Matter] which affects ATP metabolic process] which results in decreased abundance of Adenosine Triphosphate, in Myocytes, Cardiac, Cell Line, Intracellular Space (PMID 36246901)
- [[Vehicle Emissions results in increased abundance of Particulate Matter] which affects ATP metabolic process] which results in decreased abundance of Adenosine Triphosphate, in Testis, Epithelial Cells, Cell Line, Transformed (PMID 38768936)
- Acetylcysteine inhibits the reaction [[Air Pollutants, Occupational results in increased abundance of Particulate Matter] which results in increased autophagy], in Lung, Epithelial Cells, Cell Line (PMID 27208422)
- Acetylcysteine inhibits the reaction [[[Air Pollutants, Occupational results in increased abundance of Particulate Matter] which results in increased autophagy] which results in increased expression of BECN1 protein], in Lung, Epithelial Cells, Cell Line (PMID 27208422)
- Acetylcysteine inhibits the reaction [[[Air Pollutants, Occupational results in increased abundance of Particulate Matter] which results in increased autophagy] which results in increased protein lipidation], in Lung, Epithelial Cells, Cell Line (PMID 27208422)
- Acetylcysteine inhibits the reaction [Particulate Matter results in increased autophagy], in Lung, Epithelial Cells, Cell Line (PMID 27208422)
- Acetylcysteine inhibits the reaction [[Particulate Matter results in increased autophagy] which results in increased expression of BECN1 protein], in Lung, Epithelial Cells, Cell Line (PMID 27208422)
- [Air Pollutants, Occupational results in increased abundance of Particulate Matter] which results in increased autophagy, in Lung, Epithelial Cells, Cell Line (PMID 27208422)
- [[Air Pollutants, Occupational results in increased abundance of Particulate Matter] which results in increased autophagy] which results in increased expression of BECN1 protein, in Lung, Epithelial Cells, Cell Line (PMID 27208422)
- [[Air Pollutants, Occupational results in increased abundance of Particulate Matter] which results in increased autophagy] which results in increased protein lipidation, in Lung, Epithelial Cells, Cell Line (PMID 27208422)
- chelex inhibits the reaction [[Air Pollutants, Occupational results in increased abundance of Particulate Matter] which results in increased autophagy], in Lung, Epithelial Cells, Cell Line (PMID 27208422)
- chelex inhibits the reaction [[[Air Pollutants, Occupational results in increased abundance of Particulate Matter] which results in increased autophagy] which results in increased expression of BECN1 protein], in Lung, Epithelial Cells, Cell Line (PMID 27208422)
- chelex inhibits the reaction [[[Air Pollutants, Occupational results in increased abundance of Particulate Matter] which results in increased autophagy] which results in increased protein lipidation], in Lung, Epithelial Cells, Cell Line (PMID 27208422)
- chelex inhibits the reaction [Particulate Matter results in increased autophagy], in Lung, Epithelial Cells, Cell Line (PMID 27208422)
- chelex inhibits the reaction [[Particulate Matter results in increased autophagy] which results in increased expression of BECN1 protein], in Lung, Epithelial Cells, Cell Line (PMID 27208422)
- Particulate Matter results in increased autophagy, in Lung, Epithelial Cells, Cell Line (PMID 27208422)
- [Particulate Matter results in increased autophagy] which results in increased expression of BECN1 protein, in Lung, Epithelial Cells, Cell Line (PMID 27208422)
- [Particulate Matter results in increased autophagy] which results in increased protein lipidation, in Lung, Epithelial Cells, Cell Line (PMID 27208422)
- [Vehicle Emissions results in increased abundance of Particulate Matter] which results in decreased axonogenesis, in Corpus Callosum, Axons (PMID 34214084)
